Tumor necrosis factor (ligand) superfamily, member 4 (TNFSF4 / OX40L)
Organism: Homo sapiens

Receptors in cell-cell communication lists:
- TNFRSF4 (Tumor necrosis factor receptor superfamily member 4): listed by Kirouac 2010